Suramin
Rattus norvegicus, Comparative Toxicogenomics Database, MeSH D013498

Suramin results in decreased activity of protein:
- P2ry2 (PMID 15654852)

Interactions in context:
- Suramin inhibits the reaction [Adenosine Triphosphate promotes the reaction [Protons results in increased secretion of CALCA protein]] (PMID 12044622)
- Suramin inhibits the reaction [Glucose results in increased activity of CASP1 protein] (PMID 21832250)
- Suramin inhibits the reaction [sodium arsenite results in increased phosphorylation of EGFR protein] (PMID 9710602)
- Suramin inhibits the reaction [sodium arsenite results in increased phosphorylation of and results in increased activity of MAPK1 protein] (PMID 9710602)
- Suramin inhibits the reaction [sodium arsenite results in increased phosphorylation of and results in increased activity of MAPK3 protein] (PMID 9710602)
- Suramin inhibits the reaction [Cyclophosphamide results in increased expression of P2RX3 protein] (PMID 23666265)
- Suramin inhibits the reaction [sodium arsenite results in increased phosphorylation of SHC1 protein] (PMID 9710602)
- Suramin inhibits the reaction [Cyclophosphamide results in increased expression of TACR1 protein] (PMID 23666265)

Effects on cell and tissue processes:
- Suramin inhibits the reaction [AGT protein modified form results in increased inorganic cation import across plasma membrane], in Kidney, Podocytes, Cells, Cultured (PMID 24037962)
